Equation: protoviolaceinate + NADH + O2 + H(+) = violaceinate + NAD(+) + H2O
Left side:
- protoviolaceinate: CHEBI:90898; formula C21H14N3O3, charge -1; SMILES O=C([O-])c1[nH]c(-c2c[nH]c3ccc(O)cc23)cc1-c1c[nH]c2ccccc12
- NADH [NADH(2−)]: CHEBI:57945; formula C21H27N7O14P2, charge -2; SMILES NC(=O)C1=CN([C@@H]2O[C@H](COP(=O)([O-])OP(=O)([O-])OC[C@H]3O[C@@H](n4cnc5c(N)ncnc54)[C@H](O)[C@@H]3O)[C@@H](O)[C@H]2O)C=CC1
- O2 [dioxygen]: CHEBI:15379; formula O2, charge 0; SMILES O=O
- H(+) [hydron]: CHEBI:15378; formula H, charge 1; SMILES [H+]
Right side:
- violaceinate: CHEBI:90900; formula C21H14N3O4, charge -1; SMILES O=C([O-])c1[nH]c(-c2c[nH]c3ccc(O)cc23)cc1-c1c(O)[nH]c2ccccc12
- NAD(+) [NAD(1−)]: CHEBI:57540; formula C21H26N7O14P2, charge -1; SMILES NC(=O)c1ccc[n+]([C@@H]2O[C@H](COP(=O)([O-])OP(=O)([O-])OC[C@H]3O[C@@H](n4cnc5c(N)ncnc54)[C@H](O)[C@@H]3O)[C@@H](O)[C@H]2O)c1
- H2O [water]: CHEBI:15377; formula H2O, charge 0; SMILES O
Reaction SMILES (left to right): O=C([O-])C1=C(C2=CNC3=C2C=CC=C3)C=C(C2=CNC3=C2C=C(O)C=C3)N1.NC(=O)C1=CN([C@@H]2O[C@H](COP(=O)([O-])OP(=O)([O-])OC[C@H]3O[C@@H](N4C=NC5=C4N=CN=C5N)[C@H](O)[C@@H]3O)[C@@H](O)[C@H]2O)C=CC1.O=O.[H+]>>O=C([O-])C1=C(C2=C(O)NC3=CC=CC=C32)C=C(C2=CNC3=CC=C(O)C=C32)N1.NC(=O)C1=CC=C[N+]([C@@H]2O[C@H](COP(=O)([O-])OP(=O)([O-])OC[C@H]3O[C@@H](N4C=NC5=C4N=CN=C5N)[C@H](O)[C@@H]3O)[C@@H](O)[C@H]2O)=C1.[H]O[H]
Status: approved, chemically balanced.

Enzymes curated in Swiss-Prot (1 proteins, 1 organisms):
- Chromobacterium violaceum (strain ATCC 12472 / DSM 30191 / JCM 1249 / CCUG 213 / NBRC 12614 / NCIMB 9131 / NCTC 9757 / MK): vioC (Q9S3U9; experimental; PMID:17176066, PMID:17925955)

Literature: PMID:21779844, PMID:17176066, PMID:17925955

Enzyme classification: EC 1.14.13.224, violacein synthase
Cross-references: MetaCyc RXN-13342; KEGG R11373
Comment: RHEA:49652 part of RHEA:49720
Rhea entry RHEA:49652.
